MNXR191442: R425-RXN.c

Reaction: arsonoacetic acid + a reduced two electron carrier = acetate + arsenite + Acceptor
Not balanced or not checked.
Compounds:
- arsonoacetic acid (MNXM16167; chebi:28506), C2H5AsO5, charge 0, SMILES O=C(O)C[As](=O)(O)O
- a reduced two electron carrier (MNXM36; metacycM:Donor-H2), H4*, charge 0, SMILES [H][*]([H])([H])[H]
- acetate (MNXM26; chebi:30089), C2H3O2, charge -1, SMILES CC(=O)[O-]
- arsenite (MNXM739272; chebi:29242), H2AsO3, charge -1, SMILES [H]O[As]([O-])O[H]
- Acceptor (MNXM8975; keggC:C00028)

The same reaction in each source database:
- ModelSEED rxn20724 (R425-RXN.c): Arsonoacetate + Donor-H2 = Acetate + Arsenite + Acceptor
